A KEGG ortholog group

This ortholog is zinc finger and BTB domain-containing protein 3.
KEGG ortholog K10490
Symbol: ZBTB3

Genes in model organisms:
Homo sapiens (human): ZBTB3
Mus musculus (house mouse): Zbtb3
Rattus norvegicus (rat): Zbtb3
